rtn4rl2a (ZFIN:ZDB-GENE-040310-4)
Organism: Danio rerio
Type: Gene Ontology causal activity model

Annotated activities:
- rtn4rl2a acts causally upstream of or within posterior lateral line development [genetic interaction: PMID 24466042]
- rtn4rl2a acts causally upstream of or within posterior lateral line neuromast deposition [genetic interaction: PMID 24466042]
- rtn4rl2a has protein binding; input rtn4a [physical interaction: PMID 24466042]